Pathway figure: Recycling and Reshaping—E3 Ligases and DUBs in the Initiation of T Cell Receptor-Mediated Signaling and Response
Paper: Recycling and Reshaping—E3 Ligases and DUBs in the Initiation of T Cell Receptor-Mediated Signaling and Response. Clemens Cammann, et al. Int J Mol Sci. 2022 Apr;23(7):3424. PMC8998186, F4
Possible Homo sapiens genes, matched automatically to the figure's text: USP9X, PELI1, USP12, BCL10, MALT1, ITCH, TRAF6, JUNB, USP15, MDM2
Possible Mus musculus genes, matched automatically to the figure's text: Usp9x, Peli1, Usp12, Bcl10, Malt1, Itch, Traf6, Junb, Usp15, Mdm2

Caption: Regulation of transcription-factor activation through ubiquitination and deubiquitination upon T cell stimulation. Overview of known ubiquitin E3 ligases (orange) and deubiquitinating enzymes (blue) involved in the regulation of the transcription factors NF-κB, NFAT, and JunB/AP1 (green). Details are described in the main text of the manuscript. The T cell signaling pathway is indicated by black arrows. Modifications that dampen T cell receptor signaling are indicated by red arrows. Ubiquitin modifications enhancing T cell signaling are indicated by blue arrows.
